Pathway for thiopurine metabolism
Optimising use of thiopurines in inflammatory bowel disease. Lawrence Sunder Raj, et al. Frontline Gastroenterol. 2010 Apr;1(1):44-51. PMC5517153, F1

Pathway for thiopurine metabolism. 6-Me-TIMP, 6-methyl thioinosine monophosphate; 6-MMP, 6-methylmercaptopurine; 6-MMPR, 6-methylmercaptopurine ribonucleotides; 6-MP, 6-mercaptopurine; 6-TGDP, 6-thioguanosine diphosphate; 6-TGMP, 6-thioguanosine monophosphate; 6-TGTP, 6-thioguanosine triphosphate; 6-TIMP, 6-thioinosine monophosphate; 6-TU, 6-thiouracil; 6-TXMP, 6-thioxanthine monophosphate; AZA, azathioprine; GMPS, guanosine monophosphate synthetase; HGPRT, hypoxanthine guanine phosphoribosyl transferase; IMPDH, inosine monophosphate dehydrogenase; TPMT, thiopurine S-methyltransferase; XO, xanthine oxidase. 6-TGMP, 6-TGDP and 6-TGTP together are called 6-thioguanine nucleotides.

Possible Homo sapiens genes, matched automatically to the figure's text: TPMT, GMPS, RAC1
